Reaction: sn-3-O-(Geranylgeranyl)glycerol 1-phosphate + Geranylgeranyl diphosphate <-> Diphosphate + 2,3-Bis-O-(geranylgeranyl)glycerol 1-phosphate (SABIO-RK)